# Class-II aminoacyl-tRNA synthetase
Organism: Homo sapiens
Source: UniProt family, family

Members (19):
1. AARS1, AARS2, AARSD1, DARS1, DARS2, FARS2, FARSA, GARS1, HARS1, HARS2, KARS1, NARS1, NARS2, PARS2, SARS1, SARS2, TARS1, TARS2, TARS3